Carbon Tetrachloride (part 7 of 15)
Mus musculus, Comparative Toxicogenomics Database, MeSH D002251

- GPR137B-PS mRNA promotes the reaction [Carbon Tetrachloride results in decreased expression of MIR200A mRNA] (PMID 33069761)
- [Carbon Tetrachloride co-treated with Ethanol] results in increased expression of GPR35 mRNA (PMID 30517762)
- [Carbon Tetrachloride co-treated with Ethanol] results in increased expression of GPR65 mRNA (PMID 30517762)
- 2-(2-amino-3-methoxyphenyl)-4H-1-benzopyran-4-one inhibits the reaction [Carbon Tetrachloride results in increased activity of GPT protein] (PMID 26218279)
- 3-methylquercetin inhibits the reaction [Carbon Tetrachloride results in increased expression of GPT protein] (PMID 27151496)
- 5-(3-(4-(4-benzylpiperazin-1-yl)-N-(4-phenylthiazol-2-yl))propanamide inhibits the reaction [Carbon Tetrachloride results in increased expression of GPT protein] (PMID 35101388)
- alisol B 23-acetate inhibits the reaction [Carbon Tetrachloride results in increased activity of GPT protein] (PMID 37573684)
- alisol B 23-acetate inhibits the reaction [Carbon Tetrachloride results in increased secretion of GPT protein] (PMID 25747392)
- alisol B inhibits the reaction [[Dietary Fats co-treated with Carbon Tetrachloride] results in increased expression of and results in increased secretion of GPT protein] (PMID 35745142)
- AM 281 inhibits the reaction [Carbon Tetrachloride results in increased expression of GPT protein] (PMID 32033504)
- Anethole Trithione inhibits the reaction [Carbon Tetrachloride results in increased expression of GPT protein] (PMID 3196385)
- bicyclol inhibits the reaction [Carbon Tetrachloride results in increased activity of GPT protein] (PMID 15730626)
- bifendate inhibits the reaction [Carbon Tetrachloride results in increased activity of GPT protein] (PMID 24975834)
- calcipotriene promotes the reaction [Carbon Tetrachloride results in increased expression of GPT protein] (PMID 38992766)
- Carbidopa inhibits the reaction [Carbon Tetrachloride results in increased activity of GPT protein] (PMID 35202708)
- Carbidopa promotes the reaction [sarpogrelate inhibits the reaction [Carbon Tetrachloride results in increased activity of GPT protein]] (PMID 35202708)
- [Carbon Tetrachloride co-treated with Cadmium] results in increased activity of GPT protein (PMID 33866181)
- Carbon Tetrachloride results in increased secretion of and results in increased activity of GPT protein (PMID 15721291)
- Chenodeoxycholic Acid inhibits the reaction [Carbon Tetrachloride results in increased secretion of GPT protein] (PMID 25747392)
- Chlordecone promotes the reaction [Carbon Tetrachloride results in increased activity of GPT protein] (PMID 26853152)
- Colchicine inhibits the reaction [Carbon Tetrachloride results in increased activity of GPT protein] (PMID 37573684, 38348705)
- cryptotanshinone inhibits the reaction [Carbon Tetrachloride results in increased expression of GPT protein] (PMID 38936533)
- curcumol inhibits the reaction [Carbon Tetrachloride results in increased activity of GPT protein] (PMID 33549628)
- curcumol inhibits the reaction [Carbon Tetrachloride results in increased expression of GPT protein] (PMID 32344006)
- Deferoxamine inhibits the reaction [Carbon Tetrachloride results in increased expression of GPT protein] (PMID 39367970)
- [Dietary Fats co-treated with Carbon Tetrachloride] results in increased expression of and results in increased secretion of GPT protein (PMID 35745142)
- [Diethylnitrosamine co-treated with Carbon Tetrachloride] results in increased expression of GPT protein (PMID 38798245)
- [Ethanol co-treated with Carbon Tetrachloride co-treated with 4-O-methylhonokiol] results in increased expression of GPT protein (PMID 28689299)
- evodiamine inhibits the reaction [Carbon Tetrachloride results in increased expression of GPT protein] (PMID 34218553)
- fuzheng huayu inhibits the reaction [Carbon Tetrachloride results in increased activity of GPT protein] (PMID 37003405)
- fuzheng huayu inhibits the reaction [Carbon Tetrachloride results in increased expression of GPT protein] (PMID 38042390)
- [Gemcitabine co-treated with olsalazine] inhibits the reaction [[Diethylnitrosamine co-treated with Carbon Tetrachloride] results in increased expression of GPT protein] (PMID 38798245)
- Gemcitabine inhibits the reaction [[Diethylnitrosamine co-treated with Carbon Tetrachloride] results in increased expression of GPT protein] (PMID 38798245)
- gentian root extract inhibits the reaction [Carbon Tetrachloride results in increased expression of GPT protein] (PMID 37894611)
- ginkgolide A inhibits the reaction [Carbon Tetrachloride results in increased expression of GPT protein] (PMID 31697926)
- ginsenoside Rg1 inhibits the reaction [Carbon Tetrachloride results in increased expression of GPT protein] (PMID 29964319)
- HAS3 protein affects the reaction [Carbon Tetrachloride results in increased activity of GPT protein] (PMID 27042213)
- hemistepsin inhibits the reaction [Carbon Tetrachloride results in increased activity of GPT protein] (PMID 31830547)
- Ivermectin inhibits the reaction [Carbon Tetrachloride results in increased activity of GPT protein] (PMID 36555680)
- KLF5 protein inhibits the reaction [curcumol inhibits the reaction [Carbon Tetrachloride results in increased activity of GPT protein]] (PMID 33549628)
- KLF5 protein promotes the reaction [Carbon Tetrachloride results in increased activity of GPT protein] (PMID 33549628)
- lycorine inhibits the reaction [Carbon Tetrachloride results in increased expression of GPT protein] (PMID 38925513)
- mangostin inhibits the reaction [Carbon Tetrachloride results in increased expression of GPT protein] (PMID 30502394)
- Metformin inhibits the reaction [Carbon Tetrachloride results in increased expression of GPT protein] (PMID 24717679)
- myricitrin inhibits the reaction [Carbon Tetrachloride results in increased activity of GPT protein] (PMID 25656916)
- NAMPT protein inhibits the reaction [Carbon Tetrachloride results in increased expression of GPT protein] (PMID 34752167)
- neohesperidin dihydrochalcone inhibits the reaction [Carbon Tetrachloride results in increased activity of GPT protein] (PMID 24530446)
- NFE2L2 protein affects the reaction [Carbon Tetrachloride results in increased expression of GPT protein] (PMID 32234387)
- Nicotinamide Mononucleotide inhibits the reaction [Carbon Tetrachloride results in increased expression of GPT protein] (PMID 34752167)
- Nicotine inhibits the reaction [Carbon Tetrachloride results in increased expression of GPT protein] (PMID 35411647)
- Oleanolic Acid inhibits the reaction [Carbon Tetrachloride results in increased activity of GPT protein] (PMID 10355542, 15720792)
- Plant Extracts inhibits the reaction [Carbon Tetrachloride results in increased activity of GPT protein] (PMID 24973642)
- pregna-4,17-diene-3,16-dione inhibits the reaction [alisol B 23-acetate inhibits the reaction [Carbon Tetrachloride results in increased activity of GPT protein]] (PMID 37573684)
- pyrazolanthrone inhibits the reaction [Carbon Tetrachloride results in increased activity of GPT protein] (PMID 26218279)
- Quercetin inhibits the reaction [Carbon Tetrachloride results in increased activity of GPT protein] (PMID 26218279)
- Reserpine inhibits the reaction [Carbon Tetrachloride results in increased expression of GPT protein] (PMID 39800144)
- ruxolitinib inhibits the reaction [Carbon Tetrachloride results in increased activity of GPT protein] (PMID 24973641)
- sarpogrelate inhibits the reaction [Carbon Tetrachloride results in increased activity of GPT protein] (PMID 35202708)
- sarpogrelate promotes the reaction [Carbidopa inhibits the reaction [Carbon Tetrachloride results in increased activity of GPT protein]] (PMID 35202708)
- SB 203580 inhibits the reaction [Carbon Tetrachloride results in increased activity of GPT protein] (PMID 26218279)
- Silymarin inhibits the reaction [Carbon Tetrachloride results in increased activity of GPT protein] (PMID 32956689)
- Silymarin inhibits the reaction [Carbon Tetrachloride results in increased expression of GPT protein] (PMID 39800144)
- SIRT3 protein affects the reaction [Carbon Tetrachloride results in increased expression of GPT protein] (PMID 30368983)
- stattic inhibits the reaction [Carbon Tetrachloride results in increased expression of GPT protein] (PMID 38936533)
- Tamoxifen inhibits the reaction [Carbon Tetrachloride results in increased expression of GPT protein] (PMID 29974145)
- tanshinone inhibits the reaction [Carbon Tetrachloride results in increased activity of GPT protein] (PMID 38348705)
- Taurine inhibits the reaction [Carbon Tetrachloride results in increased activity of GPT protein] (PMID 36310519)
- tianhuang inhibits the reaction [Carbon Tetrachloride results in increased expression of GPT mRNA] (PMID 38042390)
- TRP53BP2 protein affects the reaction [Carbon Tetrachloride results in increased expression of GPT protein] (PMID 31513885)
- Ursolic Acid inhibits the reaction [Carbon Tetrachloride results in increased expression of GPT protein] (PMID 39500482)
- Verteporfin inhibits the reaction [calcipotriene promotes the reaction [Carbon Tetrachloride results in increased expression of GPT protein]] (PMID 38992766)
- Verteporfin inhibits the reaction [Carbon Tetrachloride results in increased expression of GPT protein] (PMID 38992766)
- Vildagliptin inhibits the reaction [Carbon Tetrachloride results in increased activity of GPT protein] (PMID 32956689)
- Vitamin D inhibits the reaction [Carbon Tetrachloride results in increased expression of GPT protein] (PMID 33309619)
- Zinc Sulfate inhibits the reaction [Carbon Tetrachloride results in increased expression of GPT protein] (PMID 26763393)
- Dinoprostone inhibits the reaction [PTGS1 gene mutant form promotes the reaction [Carbon Tetrachloride results in decreased expression of GPX1 mRNA]] (PMID 25432964)
- PTGS1 gene mutant form promotes the reaction [Carbon Tetrachloride results in decreased expression of GPX1 mRNA] (PMID 25432964)
- SC 560 promotes the reaction [Carbon Tetrachloride results in decreased expression of GPX1 mRNA] (PMID 25432964)
- Glycyrrhetinic Acid inhibits the reaction [Carbon Tetrachloride results in decreased expression of GPX2 mRNA] (PMID 23341968)
- Artesunate inhibits the reaction [Carbon Tetrachloride results in increased expression of GPX4 protein] (PMID 30551460)
- 1-trifluoromethoxyphenyl-3-(1-propionylpiperidine-4-yl)urea inhibits the reaction [Carbon Tetrachloride results in decreased expression of GREM1 mRNA] (PMID 25827057)
- Carbon Tetrachloride inhibits the reaction [Nicotine results in decreased expression of GSK3B mRNA] (PMID 35411647)
- Carbon Tetrachloride inhibits the reaction [Nicotine results in decreased expression of GSK3B protein] (PMID 35411647)
- Nicotine inhibits the reaction [Carbon Tetrachloride results in decreased expression of GSK3B mRNA] (PMID 35411647)
- Nicotine inhibits the reaction [Carbon Tetrachloride results in decreased expression of GSK3B protein] (PMID 35411647)
- Nicotine promotes the reaction [Carbon Tetrachloride results in decreased expression of GSK3B mRNA] (PMID 33640489)
- Nicotine promotes the reaction [Carbon Tetrachloride results in decreased expression of GSK3B protein] (PMID 33640489)
- alisol B 23-acetate inhibits the reaction [Carbon Tetrachloride results in decreased activity of GSR protein] (PMID 37573684)
- Colchicine inhibits the reaction [Carbon Tetrachloride results in decreased activity of GSR protein] (PMID 37573684)
- Lipids inhibits the reaction [Carbon Tetrachloride results in decreased activity of GSR protein] (PMID 25445725)
- Metformin inhibits the reaction [Carbon Tetrachloride results in decreased activity of GSR protein] (PMID 24717679)
- [Carbon Tetrachloride co-treated with Ethanol] results in increased expression of GSS mRNA (PMID 30517762)
- [Carbon Tetrachloride co-treated with Ethanol] results in increased expression of GSTA1 mRNA (PMID 30517762)
- [Carbon Tetrachloride co-treated with Ethanol] results in increased expression of GSTA4 mRNA (PMID 30517762)
- [Carbon Tetrachloride co-treated with Tamoxifen] affects the expression of GSTM1 mRNA (PMID 29974145)
- PLG gene mutant form promotes the reaction [Carbon Tetrachloride results in increased expression of GSTM3 mRNA] (PMID 16006527)
- [Carbon Tetrachloride results in increased expression of SOX9 protein] promotes the reaction [SOX9 protein binds to H19 promoter] (PMID 32579217)
- Diethylnitrosamine promotes the reaction [Carbon Tetrachloride results in increased expression of H19 mRNA] (PMID 23288052)
- H19 results in increased susceptibility to Carbon Tetrachloride (PMID 32579217)
- SOX9 promotes the reaction [Carbon Tetrachloride results in increased expression of H19 mRNA] (PMID 32579217)
- [PANX1 protein co-treated with Carbon Tetrachloride] affects the expression of H1F1 mRNA (PMID 29987408)
- [Carbon Tetrachloride co-treated with Ethanol] results in decreased expression of HAMP mRNA (PMID 30517762)
- HAS3 protein affects the reaction [Carbon Tetrachloride results in increased expression of HAS1 mRNA] (PMID 27042213)
- HAS3 protein affects the reaction [Carbon Tetrachloride results in increased expression of HAS2 mRNA] (PMID 27042213)
- HAS3 protein affects the reaction [Carbon Tetrachloride results in increased abundance of Hyaluronic Acid] (PMID 27042213)
- HAS3 protein affects the reaction [Carbon Tetrachloride results in increased expression of ITGAM mRNA] (PMID 27042213)
- HAS3 protein affects the reaction [Carbon Tetrachloride results in increased expression of MMP13 mRNA] (PMID 27042213)
- HAS3 protein affects the reaction [Carbon Tetrachloride results in increased expression of SERPINH1 mRNA] (PMID 27042213)
- HAS3 protein affects the reaction [Carbon Tetrachloride results in increased expression of TGFB1 mRNA] (PMID 27042213)
- HAS3 protein affects the susceptibility to Carbon Tetrachloride (PMID 27042213)
- [HAS3 protein affects the susceptibility to Carbon Tetrachloride] which affects the abundance of Hyaluronic Acid (PMID 27042213)
- [HAS3 protein affects the susceptibility to Carbon Tetrachloride] which affects the expression of MMP13 protein (PMID 27042213)
- [Ethanol co-treated with Carbon Tetrachloride] results in increased expression of HAVCR1 mRNA (PMID 28285099)
- naringenin inhibits the reaction [Carbon Tetrachloride results in increased expression of HAVCR1 protein] (PMID 23845967)
- [Carbon Tetrachloride co-treated with Ethanol] results in increased expression of HAVCR2 mRNA (PMID 30517762)
- [Carbon Tetrachloride co-treated with Ethanol] results in decreased expression of HC mRNA (PMID 30517762)
- Carbon Tetrachloride deficiency inhibits the reaction [Carbon Tetrachloride results in decreased expression of HDAC11 mRNA] (PMID 27396813)
- Carbon Tetrachloride deficiency inhibits the reaction [Carbon Tetrachloride results in increased expression of HDAC2 mRNA] (PMID 27396813)
- Carbon Tetrachloride deficiency inhibits the reaction [Carbon Tetrachloride results in increased expression of HDAC2 protein] (PMID 27396813)
- Carbon Tetrachloride deficiency inhibits the reaction [Carbon Tetrachloride results in increased expression of HDAC6 mRNA] (PMID 27396813)
- Carbon Tetrachloride deficiency inhibits the reaction [Carbon Tetrachloride results in increased expression of HDAC8 mRNA] (PMID 27396813)
- [Carbon Tetrachloride co-treated with Ethanol] results in increased expression of HGF mRNA (PMID 30517762)
- [Carbon Tetrachloride co-treated with Tamoxifen] affects the expression of HGF mRNA (PMID 29974145)
- Carbon Tetrachloride inhibits the reaction [HGF protein affects the localization of LGALS7 protein] (PMID 18395096)
- Carbon Tetrachloride inhibits the reaction [HGF protein affects the localization of SMAD3 protein] (PMID 18395096)
- HGF protein affects the reaction [Carbon Tetrachloride results in decreased expression of MMP13 mRNA] (PMID 17976157)
- HGF protein affects the reaction [Carbon Tetrachloride results in increased expression of TGFB1 mRNA] (PMID 17976157)
- Lipids inhibits the reaction [Carbon Tetrachloride results in increased expression of HGF protein] (PMID 25445725)
- Phycocyanin inhibits the reaction [Carbon Tetrachloride results in increased expression of HGF mRNA] (PMID 20227401)
- TBXA2R protein affects the reaction [Carbon Tetrachloride results in increased expression of HGF mRNA] (PMID 22206755)
- HIF1A protein affects the reaction [Carbon Tetrachloride results in increased expression of MMP13 mRNA] (PMID 24639359)
- HIF1A protein affects the reaction [Carbon Tetrachloride results in increased expression of NOS2 mRNA] (PMID 24639359)
- HIF1A protein affects the reaction [Carbon Tetrachloride results in increased expression of PLAU mRNA] (PMID 24639359)
- HIF1A protein affects the reaction [Carbon Tetrachloride results in increased expression of TNF mRNA] (PMID 24639359)
- [Carbon Tetrachloride co-treated with Ethanol] results in increased expression of HILPDA mRNA (PMID 30517762)
- Carbon Tetrachloride results in increased expression of and affects the localization of HMGB1 protein (PMID 27601294)
- Carbon Tetrachloride results in increased expression of and results in increased secretion of HMGB1 protein (PMID 30502394)
- mangostin inhibits the reaction [Carbon Tetrachloride results in increased expression of HMGB1 protein] (PMID 30502394)
- Quercetin inhibits the reaction [Carbon Tetrachloride results in increased expression of and affects the localization of HMGB1 protein] (PMID 27601294)
- Quercetin inhibits the reaction [Carbon Tetrachloride results in increased expression of HMGB1 mRNA] (PMID 27601294)
- [Carbon Tetrachloride co-treated with Ethanol] results in increased expression of HMGN2 mRNA (PMID 30517762)
- calcipotriene promotes the reaction [Carbon Tetrachloride results in increased expression of HMMR mRNA] (PMID 38992766)
- [Carbon Tetrachloride co-treated with Ethanol] results in increased expression of HMMR mRNA (PMID 30517762)
- Verteporfin inhibits the reaction [calcipotriene promotes the reaction [Carbon Tetrachloride results in increased expression of HMMR mRNA]] (PMID 38992766)
- Verteporfin inhibits the reaction [Carbon Tetrachloride results in increased expression of HMMR mRNA] (PMID 38992766)
- [2-cyano-3,12-dioxooleana-1,9(11)-dien-28-oic acid ethyl amide co-treated with Carbon Tetrachloride] results in increased expression of HMOX1 mRNA (PMID 26443840)
- AK-1 compound promotes the reaction [Carbon Tetrachloride results in increased expression of HMOX1 mRNA] (PMID 32063085)
- baicalin promotes the reaction [Carbon Tetrachloride results in increased expression of HMOX1 mRNA] (PMID 18187930)
- baicalin promotes the reaction [Carbon Tetrachloride results in increased expression of HMOX1 protein] (PMID 18187930)
- Carbon Tetrachloride affects the reaction [NFE2L2 protein affects the expression of HMOX1 protein] (PMID 32234387)
- Colchicine inhibits the reaction [Carbon Tetrachloride results in increased expression of HMOX1 protein] (PMID 38348705)
- Deferoxamine inhibits the reaction [Carbon Tetrachloride results in increased expression of HMOX1 mRNA] (PMID 39367970)
- gentian root extract inhibits the reaction [Carbon Tetrachloride results in decreased expression of HMOX1 mRNA] (PMID 37894611)
- gentian root extract inhibits the reaction [Carbon Tetrachloride results in decreased expression of HMOX1 protein] (PMID 37894611)
- ginsenoside Rg1 inhibits the reaction [Carbon Tetrachloride results in decreased expression of HMOX1 mRNA] (PMID 29964319)
- Glycyrrhizic Acid promotes the reaction [Carbon Tetrachloride results in increased expression of HMOX1 mRNA] (PMID 17917259)
- Glycyrrhizic Acid promotes the reaction [Carbon Tetrachloride results in increased expression of HMOX1 protein] (PMID 17917259)
- NFE2L2 protein affects the reaction [Carbon Tetrachloride results in decreased expression of HMOX1 mRNA] (PMID 29964319)
- NFE2L2 protein affects the reaction [ginsenoside Rg1 inhibits the reaction [Carbon Tetrachloride results in decreased expression of HMOX1 mRNA]] (PMID 29964319)
- PPARD protein affects the reaction [Carbon Tetrachloride results in increased expression of HMOX1 mRNA] (PMID 18038451)
- Quercetin inhibits the reaction [Carbon Tetrachloride results in decreased expression of HMOX1 mRNA] (PMID 25471833)
- rossicaside B promotes the reaction [Carbon Tetrachloride results in increased expression of HMOX1 protein] (PMID 19793341)
- [Rutin co-treated with Carbon Tetrachloride] results in increased expression of HMOX1 protein (PMID 22902988)
- salecan inhibits the reaction [Carbon Tetrachloride results in increased expression of HMOX1 mRNA] (PMID 21725986)
- sulforaphane inhibits the reaction [Carbon Tetrachloride results in decreased expression of HMOX1 mRNA] (PMID 29964319)
- tanshinone inhibits the reaction [Carbon Tetrachloride results in increased expression of HMOX1 protein] (PMID 38348705)
- Tretinoin inhibits the reaction [ginsenoside Rg1 inhibits the reaction [Carbon Tetrachloride results in decreased expression of HMOX1 mRNA]] (PMID 29964319)
- Tretinoin promotes the reaction [Carbon Tetrachloride results in decreased expression of HMOX1 mRNA] (PMID 29964319)
- [Dietary Fats co-treated with Carbon Tetrachloride co-treated with alisol B] results in decreased expression of HNF4A mRNA (PMID 35745142)
- [Carbon Tetrachloride co-treated with Ethanol] results in increased expression of HPGDS mRNA (PMID 30517762)
- Vitamin D inhibits the reaction [Carbon Tetrachloride results in increased expression of HRC mRNA] (PMID 33309619)
- Vitamin D inhibits the reaction [Carbon Tetrachloride results in increased expression of HRC protein] (PMID 33309619)
- [Carbon Tetrachloride co-treated with Ethanol] results in increased expression of HRH1 mRNA (PMID 30517762)
- 1-trifluoromethoxyphenyl-3-(1-propionylpiperidine-4-yl)urea inhibits the reaction [Carbon Tetrachloride results in increased expression of HSPA5 mRNA] (PMID 25827057)
- STF 083010 inhibits the reaction [Carbon Tetrachloride results in increased expression of HSPA5 protein] (PMID 30538632)
- schizandrin B inhibits the reaction [Carbon Tetrachloride results in increased expression of HSPB1 protein] (PMID 12899939)
- [Carbon Tetrachloride co-treated with Ethanol] results in increased expression of HSPB2 mRNA (PMID 30517762)
- [Carbon Tetrachloride co-treated with Ethanol] results in increased expression of ICAM1 mRNA (PMID 30517762)
- IL10 protein inhibits the reaction [Carbon Tetrachloride results in increased expression of ICAM1 mRNA] (PMID 16539848)
- POMC protein inhibits the reaction [Carbon Tetrachloride results in increased expression of ICAM1 mRNA] (PMID 16508911)
- PPARD protein affects the reaction [Carbon Tetrachloride results in increased expression of ICAM1 mRNA] (PMID 18038451)
- IDO2 gene mutant form inhibits the reaction [Carbon Tetrachloride results in increased abundance of Kynurenine] (PMID 32289347)
- IDO2 gene mutant form inhibits the reaction [Carbon Tetrachloride results in increased expression of and results in increased secretion of TNF protein] (PMID 32289347)
- IDO2 gene mutant form inhibits the reaction [Carbon Tetrachloride results in increased expression of IL1B mRNA] (PMID 32289347)
- IDO2 gene mutant form inhibits the reaction [Carbon Tetrachloride results in increased expression of TNF mRNA] (PMID 32289347)
- [Carbon Tetrachloride co-treated with Tamoxifen] affects the expression of IFNA1 mRNA (PMID 29974145)
- [Carbon Tetrachloride co-treated with Tamoxifen] affects the expression of IFNB1 mRNA (PMID 29974145)
- alisol B 23-acetate inhibits the reaction [Carbon Tetrachloride results in increased expression of IFNG protein] (PMID 37573684)
- Colchicine inhibits the reaction [Carbon Tetrachloride results in increased expression of IFNG protein] (PMID 37573684)
- [Ethanol co-treated with Carbon Tetrachloride co-treated with 4-O-methylhonokiol] results in decreased expression of IFNG mRNA (PMID 28689299)
- ginkgolide A affects the reaction [Carbon Tetrachloride results in increased expression of IFNG protein] (PMID 31697926)
- ginsan inhibits the reaction [Carbon Tetrachloride results in increased expression of IFNG mRNA] (PMID 19913046)
- NFE2L2 protein promotes the reaction [tetramethylpyrazine inhibits the reaction [Carbon Tetrachloride results in increased expression of IFNG protein]] (PMID 27477297)
- PLAT protein affects the reaction [Carbon Tetrachloride results in increased expression of IFNG protein] (PMID 18279442)
- PLAU protein affects the reaction [Carbon Tetrachloride results in increased expression of IFNG protein] (PMID 18279442)
- PLAUR protein affects the reaction [Carbon Tetrachloride results in increased expression of IFNG protein] (PMID 18279442)
- tetramethylpyrazine inhibits the reaction [Carbon Tetrachloride results in increased expression of IFNG protein] (PMID 27477297)
- [Carbon Tetrachloride co-treated with Ethanol] results in increased expression of IFNLR1 mRNA (PMID 30517762)
- [Carbon Tetrachloride co-treated with Ethanol] results in increased expression of IGF2BP2 mRNA (PMID 30517762)
- [2-cyano-3,12-dioxooleana-1,9(11)-dien-28-oic acid ethyl amide co-treated with Carbon Tetrachloride] results in increased expression of IL10 mRNA (PMID 26443840)
- Glatiramer Acetate promotes the reaction [Carbon Tetrachloride results in increased expression of IL10 protein] (PMID 17038628)
- IL10 protein inhibits the reaction [Carbon Tetrachloride results in increased activity of MMP2 protein] (PMID 16539848)
- IL10 protein inhibits the reaction [Carbon Tetrachloride results in increased expression of PTGS2 protein] (PMID 16539848)
- IL10 protein inhibits the reaction [Carbon Tetrachloride results in increased expression of TGFB1 mRNA] (PMID 16539848)
- IL10 protein inhibits the reaction [Carbon Tetrachloride results in increased expression of TIMP1 mRNA] (PMID 16539848)
- IL10 protein inhibits the reaction [Carbon Tetrachloride results in increased expression of TIMP1 protein] (PMID 16539848)
- IL10 protein inhibits the reaction [Carbon Tetrachloride results in increased expression of TIMP2 mRNA] (PMID 16539848)
- IL10 protein inhibits the reaction [Carbon Tetrachloride results in increased expression of TIMP2 protein] (PMID 16539848)
- IL10 protein inhibits the reaction [Carbon Tetrachloride results in increased expression of TNF mRNA] (PMID 16539848)
- IL10 protein inhibits the reaction [Carbon Tetrachloride results in increased expression of VCAM1 mRNA] (PMID 16539848)
- IL1RL1 protein affects the reaction [Carbon Tetrachloride results in increased expression of IL10 protein] (PMID 17412915)
- Lipids inhibits the reaction [Carbon Tetrachloride results in increased expression of IL10 protein] (PMID 25445725)
- PLAT protein affects the reaction [Carbon Tetrachloride results in increased expression of IL10 protein] (PMID 18279442)
- PLAU protein affects the reaction [Carbon Tetrachloride results in increased expression of IL10 protein] (PMID 18279442)
- PLAUR protein affects the reaction [Carbon Tetrachloride results in increased expression of IL10 protein] (PMID 18279442)
- ruxolitinib inhibits the reaction [Carbon Tetrachloride results in increased secretion of IL10 protein] (PMID 24973641)
- calcipotriene inhibits the reaction [Carbon Tetrachloride results in increased expression of IL11 mRNA] (PMID 38992766)
- Verteporfin inhibits the reaction [Carbon Tetrachloride results in increased expression of IL11 mRNA] (PMID 38992766)
- Verteporfin promotes the reaction [calcipotriene inhibits the reaction [Carbon Tetrachloride results in increased expression of IL11 mRNA]] (PMID 38992766)
- IL1RL1 protein affects the reaction [Carbon Tetrachloride results in increased expression of IL13 protein] (PMID 17412915)
- NT5E gene mutant form promotes the reaction [Carbon Tetrachloride results in increased expression of IL13RA2 mRNA] (PMID 18263696)
- Carbon Tetrachloride results in increased secretion of and results in decreased expression of IL17A protein (PMID 24973641)
- ruxolitinib inhibits the reaction [Carbon Tetrachloride results in increased secretion of and results in decreased expression of IL17A protein] (PMID 24973641)
